Candidate Homo sapiens genes, from OCR of the figure and alias matching: SHBG, TRPV1, SNAI1

Caption: The diagram describes the neural pathway for the exercise pressor reflex. Interstitial ATP, H+, and phosphate are increased in exercising muscle. P2X, TRPV1, and ASIC mediate the muscle metabolite-induced reflex responses. In peripheral artery disease (PAD), those receptors in dorsal root ganglion (DRG) are altered, which likely leads to abnormal cardiovascular responses during exercise. Note that the whole cell patch clamp methods are used to characterize receptor responsiveness in the primary afferent neuron of control rats and PAD rats. Those receptors appear at the peripheral terminals and cell body of the DRG (sensory afferent neurons). The receptor activity in the DRG cell body can be used to reflect its effect in the nerve endings. TRPV1, transient receptor potential vanilloid type 1; ASIC, acid sensing ion channel; SNA, sympathetic nerve activity; ABP, arterial blood pressure; HR, heart rate.
Paper: Muscle Afferent Receptors Engaged in Augmented Sympathetic Responsiveness in Peripheral Artery Disease. Jianhua Li, et al. Front Physiol. 2012;3:247. PMC3429025, F1
Pathway figure: The diagram describes the neural pathway for the exercise pressor reflex
